Pathway figure: Schematic overview of signalling pathways and drug targets currently under investigation in CML research
Paper: Targeting survival pathways in chronic myeloid leukaemia stem cells. A Sinclair, et al. Br J Pharmacol. 2013 Aug;169(8):1693-1707. PMC3753830, F1
Candidate Homo sapiens genes, from OCR of the figure and alias matching: PML, ALOX5, SMO, CTNNB1, MTOR

Caption: Schematic overview of signalling pathways and drug targets currently under investigation in CML research. Standard therapy against BCR-ABL with TKI effectively inhibits the kinase activity of the oncoprotein and results in apoptosis in the more mature progenitor cells; however, the quiescent LSCs are less sensitive to treatment and studies have shown these cells undergo survival pathway autophagy. Based on positive pre-clinical data, autophagy inhibitors are being investigated in combination with TKI treatment. The transformation of a HSC into a LSC alters key processes including acetylation, nuclear transport and the expression of genes including FOXO, PML, ALOX, PP2A and PI3K/Akt/mTOR pathway. Several inhibitors/activators of these genes/pathways are under investigation alone and in combination with TKI treatment. Normal HSC undergo self-renewal and the key self-renewal genes have been identified as playing a role in CML. Targets of the key pathways including Wnt, β-catenin and hedgehog are currently under investigation. Chemokine/cytokine signalling involving the HSC and accessory cells within the bone marrow stem cell niche is altered in CML and compounds are being tested to target this signalling using inhibitors against CXCR4 and JAK. IFN-α in combination with TKI shows promising data in CML; however, the mechanism of action is not well understood and is likely to be complex, involving other cell types and niche interactions.
